Receptor: Anxa1
Organism: Mus musculus
Protein name: Annexin A1

Ligands in cell-cell communication lists:
Fpr1 (N-formyl peptide receptor 1): listed by Baccin 2020, OmniPath ligrecextra; most lists have ligand and receptor the other way round; membrane ligand; curators' verdict: irrelevant; PMID 10882119, 16189514
Fpr2 (Formyl peptide receptor 2): listed by Baccin 2020, OmniPath ligrecextra; most lists have ligand and receptor the other way round; membrane ligand; curators' verdict: irrelevant
Cemip (Cell migration-inducing and hyaluronan-binding protein): listed by ConnectomeDB2025; inferred from the human pair; PMID 33473125
Egfr (Epidermal growth factor receptor): listed by Baccin 2020; most lists have ligand and receptor the other way round; membrane ligand; curators' verdict: incorrect
Fpr-s1 (Formyl peptide receptor-related sequence 1): listed by OmniPath ligrecextra